CRADD: pathway-derived functional interactions
Reactome functional interaction network. Organism: Homo sapiens.

CRADD acts on [activation, same complex, same reaction, shared input] CASP2, FADD.
CRADD acts on [activation, same reaction] CASP8.
CRADD acts on [activation] BID, MAP2K4, MAP2K7, MAP3K14, MAP4K4, SMPD1, SMPD3.
CRADD is acted on by [expression control] YY1.
CRADD is functionally linked, without direction, to [same complex, same reaction, shared input] CDK4, MAP3K5, TNF, TNFRSF1A.
CRADD is functionally linked, without direction, to [same complex, shared input] BIRC3, MADD, PIDD1, RIPK1, TRADD, TRAF1, TRAF2.
CRADD is functionally linked, without direction, to [same complex] TANK.
CRADD is functionally linked, without direction, to [same reaction] CTSD, DAXX, FAS, FASLG, NSMAF.
CRADD is functionally linked, without direction, to [shared input] BAG4.